Curated chemical-gene interactions, Comparative Toxicogenomics Database
Organism: Mus musculus

Interactions in context:
- the compound binds to and results in increased activity of TLR2 protein (PMID 17938187)

Compound: FSL-1 lipoprotein, synthetic (MeSH C460864)
